O1a-O7a:*-C7a:C1b-C1b; O1a-O7a:*-C7a:C1b-C1b; O1a-O7a:*-C7a:C1c-C1c
KEGG reaction class RC00142 (atom-type changes at the reaction centre, the different atoms and the matched atoms)

## Substrate-product pairs
- Glycerol / Triacylglycerol

## Reactions
- Glycerol + Fatty acid <=> Triacylglycerol (R01350)

## Orthologs
- lipoprotein lipase [EC:3.1.1.34] (K01059)
